Organism: Homo sapiens

Causal relations, from stimulus to outcome:
1. SOCS1 (Suppressor of cytokine signaling 1) down-regulates JAK1 by binding.
  Evidence (PMID 23663276; Homo sapiens): Socs1 and socs3 target jak1 and gp130, respectively, near the plasma membrane to prevent cytoplasmic stats from being activated, whereas pias1 principally targets activated stat1 in the cell nucleus and prevents it from binding to dna.
  Evidence (PMID 11133764; Homo sapiens): Jab/socs1/ssi-1 is an il-2 induced inhibitor of il-2 signaling that functions by inhibiting jak kinase activity
2. IL6 (Interleukin-6) up-regulates the activity of IL6R by binding.
  Evidence (PMID 18923185; Homo sapiens): IL-6 and IL-11 are the only members of the family that signal via the induction of a gp130 homodimer after binding their specific -receptors, IL-6R and IL-11R. When IL-6 binds to the homodimerized IL-6Rα/gp130Rβ, it results in a signaling cascade that is initiated by the autophoshorylation and activation of JAK.
3. IL6 up-regulates the activity of IL6ST by binding.
  Evidence (PMID 15895091; Homo sapiens, leukemia cell): A crystal structure of the ligand-binding domains of gp130 in complex with human interleukin-6 (il-6) and its a-receptor (il-6ralpha) revealed a hexameric architecture in which the gp130 membrane-distal regions were approximately 100 a apart, in contrast to the close apposition seen between short cytokine receptor complexes.
4. IL6 up-regulates the activity of STAT3 (indirect).
  Evidence (PMID 23869758; Rattus norvegicus, skeletal muscle): IL-6 induced dose-dependent increase in satellite cell proliferation by activating the JAK2/STAT3/cyclin D1 pathway.Treatment with 1 ng/ml IL-6 for 3 h significantly increased p-STAT3+/MyoD+ cell numbers by 44% compared to control media only .
5. IL6 up-regulates IL6R by binding.
  Evidence (PMID 23663276; Homo sapiens, muscle, skeletal muscle): In classical il-6 signaling, the cytokine first binds to the membrane-bound il-6 receptor (il-6r;cd126) that is induced to associate with a homodimer of gp130 which then transmits the intracellular signal.
  Evidence (PMID 8676083; Homo sapiens, neuron, brain): We first observed that cultured mouse embryonic dorsal root ganglia exhibited dramatic neurite extension by simultaneous addition of il-6 and soluble il-6r (sil-6r), a complex that is known to interact with and activate a signal transducing receptor component, gp130
  Evidence (PMID 15895091; Homo sapiens): We show that the augmentation of the il6 signal by recombinant il6 receptors (ril6r) delivery allows the functional recovery of phagocytes in a peritonitis mouse model.
6. IL6 up-regulates the activity of IL6ST (indirect).
  Evidence (PMID 8511589; in vitro): The biological functions of interleukin-6 (IL-6) are mediated through a signal-transducing component of the IL-6 receptor, gp130, which is associated with the ligand-occupied IL-6 receptor (IL-6R) protein. Binding of IL-6 to IL-6R induced disulfide-linked homodimerization of gp130. Tyrosine kinase activity was associated with dimerized but not monomeric gp130 protein. Substitution of serine for proline residues 656 and 658 in the cytoplasmic motif abolished tyrosine kinase activation and cellular responses but not homodimerization of gp130.
7. IL6R (Interleukin-6 receptor subunit alpha) up-regulates IL6ST by binding.
  Evidence (PMID 23663276; Homo sapiens): In classical il-6 signaling, the cytokine first binds to the membrane-bound il-6 receptor (il-6r;cd126) that is induced to associate with a homodimer of gp130 which then transmits the intracellular signal.
  Evidence (PMID 11238858; Homo sapiens, lymphoma cell): Part of the receptor for interleukin 6. Binds to il6 with low affinity, but does not transduce a signal. Signal activation necessitate an association with il6st. Activation may lead to the regulation of the immune response, acute-phase reactions and hematopoiesis.
8. JAK1 (Tyrosine-protein kinase JAK1) up-regulates the activity of STAT3 by phosphorylation at Tyr705 (DPGSAAPyLKTKFIC).
  Evidence (PMID 19723038; Homo sapiens): The activation of stat-3 is regulated by phosphorylation of tyrosine 705 by receptor and nonreceptor protein tyrosine kinases. These include epidermal growth factor receptor (egfr) kinase, src, janus-activated kinases (jak), and extracellular signal-regulated kinase (erk).
  Evidence (PMID 26260587; Mus musculus): IL10R2 recruits cytoplasmic protein Jak1 followed by phosphorylation of tyrosine at position 705 in the STAT3 (705Y-STAT3) molecule. Phosphorylated STAT3 forms a homodimer, which is then translocated to the nucleus to facilitate transcriptional regulation of target genes.
9. JAK1 up-regulates the activity of STAT3 by binding.
  Evidence (PMID 24710148; Homo sapiens): The binding of lif to the lifr induces its heterodimerization with gp130. The formation of this complex results in the activation of the receptor-associated janus kinases (jaks), in the phosphorylation of receptor docking sites, and finally in the recruitment of src homology-2 (sh2) domain containing proteins such as stat3 (signal transducer and activator of transcription 3).
10. IL6ST (Interleukin-6 receptor subunit beta) up-regulates JAK1 by binding.
  Evidence (PMID 24710148; Homo sapiens): The binding of lif to the lifr induces its heterodimerization with gp130. The formation of this complex results in the activation of the receptor-associated janus kinases (jaks), in the phosphorylation of receptor docking sites, and finally in the recruitment of src homology-2 (sh2) domain containing proteins such as stat3 (signal transducer and activator of transcription 3).
11. IL6ST up-regulates JAK1.
  Evidence (PMID 23663276; Homo sapiens, muscle, skeletal muscle): Il-6 family members typically signal through the common gp130 receptor, with the janus kinase/signal transducer and activator of transcription (jak/stat) pathway being the major intracellular mediator of their effects.
12. IL6ST up-regulates the activity of IL6ST by phosphorylation at Ser661 (NVPDPSKsHIAQWSP), Ser659 (WPNVPDPsKSHIAQW).
  Evidence (PMID 8511589; in vitro): The biological functions of interleukin-6 (IL-6) are mediated through a signal-transducing component of the IL-6 receptor, gp130, which is associated with the ligand-occupied IL-6 receptor (IL-6R) protein. Binding of IL-6 to IL-6R induced disulfide-linked homodimerization of gp130. Tyrosine kinase activity was associated with dimerized but not monomeric gp130 protein. Substitution of serine for proline residues 656 and 658 in the cytoplasmic motif abolished tyrosine kinase activation and cellular responses but not homodimerization of gp130.
13. STAT3 (Signal transducer and activator of transcription 3) up-regulates M2_polarization (phenotype) (indirect).
  Evidence (PMID 10347215; Homo sapiens): The data presented this far show that the JAK-STAT signaling pathway and specifically Stat3 and Jak1 are required for induction of IL-10-dependent anti-inflammatory and developmental responses in macrophages.

Genes: IL6, IL6R, IL6ST, JAK1, SOCS1, STAT3

Pathway: Macrophage: IL6
SIGNOR pathway: SIGNOR-MacroIL6

IL6-type cytokines play an important role in the regulation of complex cellular processes such as gene activation, proliferation and differentiation. IL6-type cytokines exert their action via the signal transducer gp130 that associates with IL6R in a cooperative manner to form a complex capable of activating the JAK/STAT pathway. This signaling cascade plays an important role in immune regulation, hematopoiesis, inflammation and oncogenesis.